Organism: Homo sapiens

Steps:

Step 1. Defective CHST3 does not transfer SO4(2-) to chondroitin
Failed reaction: it does not take place, and no products form. Normal inputs: chondroitin(3)-core proteins + PAPS
Location: Golgi lumen
Defective catalyst: CHST3 mutants [Golgi membrane], lacking its normal chondroitin 6-sulfotransferase activity (EC 2.8.2.17)
Carbohydrate sulfotransferase 3 (CHST3 also known as C6ST-1) catalyzes the transfer of sulfate (SO4(2-)) from PAPS to position 6 of the N-acetylgalactosamine (GalNAc) residue of chondroitin-containing proteins resulting in chondroitin sulfate (C6S-PG), a major component of cartilage. CHST7 (also known as C6ST-1) may also contribute to this activity. Defects in CHST3 result in undersulfated CS, weakening cartilage structures and causing spondyloepiphyseal dysplasia with congenital joint dislocations (SEDC-JD; MIM:143095). Mutations causing SEDC-JD include R304Q, L259P, R222W, L307P, Y201*, E372K and L286P (Thiele et al. 2004, Hermanns et al. 2008, Unger et al. 2010, van Roij et al. 2008).
Where:
  chondroitin(3)-core proteins = any of chondroitin(3)-BCAN, chondroitin(3)-BGN, chondroitin(3)-CSPG4, chondroitin(3)-CSPG5, chondroitin(3)-DCN, _NCAN, chondroitin(3)-VCAN
  chondroitin(3)-BCAN: with O-xylosyl-L-serine
  chondroitin(3)-BGN: with O-xylosyl-L-serine
  chondroitin(3)-CSPG4: with O-xylosyl-L-serine
  chondroitin(3)-CSPG5: with O-xylosyl-L-serine
  chondroitin(3)-DCN: with O-xylosyl-L-serine
  _NCAN: with O-xylosyl-L-serine
  chondroitin(3)-VCAN: with O-xylosyl-L-serine
  PAPS = 3'-phosphonato-5'-adenylyl sulfate(4-)
  CHST3 mutants = any of CHST3 E372K, CHST3 L259P, CHST3 L286P, CHST3 L307P, CHST3 R222W, CHST3 R304Q, CHST3 Y201*
Evidence (PubMed): 20830804, 18698629, 18513679, 15215498

Genes (8): BCAN, BGN, CHST3, CSPG4, CSPG5, DCN, NCAN, VCAN

Name of the pathway: Defective CHST3 causes SEDCJD
Reactome R-HSA-3595172

Part of: Diseases associated with glycosaminoglycan metabolism

Carbohydrate sulfotransferase 3 (CHST3) transfers sulfate (SO4(2-)) to position 6 of N-acetylgalactosamine (GalNAc) residues of chondroitin-containg proteins resulting in chondroitin sulfate (CS), the predominant glycosaminoglycan present in cartilage. Defects in CHST3 result in spondyloepiphyseal dysplasia with congenital joint dislocations (SEDCJD; MIM:143095), a bone dysplasia clinically characterized by severe progressive kyphoscoliosis (abnormal curvature of the spine), arthritic changes with joint dislocations and short stature in adulthood (Unger et al. 2010).
Evidence (PubMed): 20830804